Reaction: Cyanophycin (multi-Larginyl-poli [L--aspartic acid]) polimer (n+2) (MNXM147456) [side 1] = Cyanophycin (multi-Larginyl-poli [L--aspartic acid]) polimer (n+2) (MNXM147456) [side 2]
Mass and charge balanced. Transport between compartments.
Compounds:
- Cyanophycin (multi-Larginyl-poli [L--aspartic acid]) polimer (n+2) (MNXM147456; biggM:cyanphy)

The same reaction in each source database:
- BiGG: Cyanophycin (multi-Larginyl-poli [L--aspartic acid]) polimer (n+2) [model boundary] = Cyanophycin (multi-Larginyl-poli [L--aspartic acid]) polimer (n+2) [cytosol]

Names: Cyanphy Demand reaction

Source identifiers: BiGG DM_cyanphy_c
MetaNetX MNXR142755
